Phosphorylation of TrkB at Y515 promotes synaptic signaling that modifies the actin cytoskeleton and promotes memory.This report tests the effects of two compounds in Fmr1 KO mice: 7,8-DHF and CX929
A TrkB agonist and ampakine rescue synaptic plasticity and multiple forms of memory in a mouse model of intellectual disability. Ronald R. Seese, et al. Neurobiol Dis. ;134:104604-104604. PMC7258745, F8

Phosphorylation of TrkB at Y515 promotes synaptic signaling that modifies the actin cytoskeleton and promotes memory.This report tests the effects of two compounds in Fmr1 KO mice: 7,8-DHF and CX929. 7,8-DHF is a small molecular agonist of the TrkB receptor () and CX929 has been demonstrated to increase endogenous BDNF, TrkB’s major ligand (; ). The TrkB receptor is phosphorylated at many different residues, including Y515, Y816, and Y490. The Y515 site has been demonstrated to be crucial for activation of the canonical Ras-ERK1/2 signaling pathway (). ERK1/2, in turn, has many effectors, many of which are related to the modification of the actin cytoskeleton. One of these effectors is cortactin, which plays an important role in stabilization of actin (; ; ). Actin dynamics are crucial for both LTP and many different forms of learning (; ; ; , ; ; ; ).
